Transferred to 4.4.1.42
EC 2.5.1.4
Class: Transferases > Transferring alkyl or aryl groups, other than methyl groups > Transferring alkyl or aryl groups, other than methyl groups (only sub-subclass identified to date)

## Comment
* Transferred entry: adenosylmethionine cyclotransferase. Now classified as EC 4.4.1.42, S-adenosyl-L-methionine lyase

## History
* EC 2.5.1.4 created 1965, deleted 2022
